Organism: Homo sapiens

Regulation collected from pathway and interaction resources:
1. MAP3K14 (Mitogen-activated protein kinase kinase kinase 14) acts on [this gene product] [PhosphoPoint, SPIKE; PMID 14743216, 17145710]
2. Signalling regulators without a cited paper, each acts on [this gene product]: CDK2 [PhosphoSite, iPTMnet]
3. STAT6 (Signal transducer and activator of transcription 6) regulates transcription of [this gene product] [PAZAR; PMID 21828071]
4. Phosphorylation at Thr490 by CDK2 [PhosphoSite]

Intercellular roles and location: intracellular

Target: TSR1
Identifier: Q2NL82
Protein name: Pre-rRNA-processing protein TSR1 homolog